Automatic matches of the figure's words to Homo sapiens gene names (unchecked): IL16, PANX1, RHO

Caption: Schematic illustration of examples of signal transduction pathways in astroglial cells following P2X7R activation. After channel opening the P2X7R is permeable for Na+, K+ and Ca2+. Activation of the P2X7R triggers the efflux of K+ from cells and activates IL-1 converting enzyme, leading to cleavage of pro-IL-1β to mature IL-1β and release from the cell. Many events downstream of P2X7R activation are dependent on extracellular calcium influx. Stimulation of ionotropic P2X7Rs leads to activation of phospholipases A2 and D (PLA2, D) and protein kinase C (PKC), e.g. resulting in the activation of glycogen synthase kinase 3 (GSK3) or the activation of caspase cascades. Furthermore, the induction of second messenger and enzyme cascades promoted e.g. the activation of mitogen activated protein kinase (MAPK) pathway proteins (ERK1/2), p38 MAPK, and c-Jun N-terminal kinase (JNK) as well as PI3K/Akt activation. The activity of transcription factors, such as nuclear factor κB (NF-κB), cyclic element-binding protein (CREB), and activator protein (AP-1) are also up-regulated, leading to the expression of proinflammatory genes, such as cyclooxygenase-2 (COX-2) or inducible nitric oxide synthase (iNOS); this in turn causes the production of arachidonic acid (AA) or nitric oxide (NO), respectively. Finally, the release of ATP via pannexin-1 (Panx1) hemichannels as well as of ATP and glutamate via P2X7Rs was also found to take place. The present data suggest that astroglial P2X7R stimulation is associated with neurological disorders leading to neuroinflammation, and apoptosis. The inset summarises examples of P2X7R mediated effects in astrocytes (artwork by courtesy of Dr. Jens Grosche)
Paper: Pathophysiology of astroglial purinergic signalling. Heike Franke, et al. Purinergic Signal. 2012 Sep;8(3):629-657. PMC3360100, F2
Pathway figure: Examples of signal transduction pathways in astroglial cells following P2X7R activation
